Regulon: MntR regulon
Organism: Erwinia amylovora ATCC 49946
Source: RegPrecise 3
Regulator type: Transcription factor
Regulation mode: repressor
Size: 7 genes in 4 operons
Method: comparative genomics reconstruction; positions are relative to the first gene's start codon
Biological process: Manganese homeostasis
Effector: Manganese ion, (Mn2+)
Regulator family: DtxR
Regulator locus tag: EAM_1275
Regulog: MntR - Enterobacteriales

Regulated operons:
Operon mntH
  Site: AAGTATAGCAATTGCTATATTT at -133 (score 6.4)
  mntH (EAM_2378): Manganese transporter, NRAMP family
Operon mntR
  Site: AGATATAGCACAGGCTATATCG at -137 (score 6.6)
  mntR (EAM_1275): Manganese homeostasis transcriptional regulator MntR, DtxR family
Operon sitA-sitB-sitC-sitD
  Sites: GGATATAGCCTGTGCTATATGT at -73 (score 5.6); TGTTATAGCAATTGCTATTTAG at -54 (score 4.9)
  sitA (EAM_2087): Iron and manganese ABC transporter, substrate-binding protein
  sitB (EAM_2088): Iron and manganese ABC transporter, ATP-binding protein
  sitC (EAM_2089): Iron and manganese ABC transporter, permease protein 1
  sitD (EAM_2090): Iron and manganese ABC transporter, permease protein 2
Operon mntP
  Site: AAGTATAGCCGATGCTATAATC at -168 (score 5.7)
  mntP (EAM_3371): Manganese efflux pump
